GCKR: pathway-derived functional interactions
Reactome functional interaction network. Organism: Homo sapiens.

GCKR is acted on by [catalysis] AAAS, NDC1, NUP107, NUP133, NUP153, NUP155, NUP160, NUP188, NUP205, NUP210, NUP214, NUP35, NUP37, NUP42, NUP43, NUP50, NUP54, NUP58, NUP62, NUP85, NUP88, NUP93, NUP98, POM121, POM121C, RAE1, RANBP2, SEC13, SEH1L, TPR.
GCKR is functionally linked, without direction, to [same complex, shared input] GCK.